Possible Homo sapiens genes, matched automatically to the figure's text: CDK5, STAT3, CCND1, EME1, MYC
Possible Mus musculus genes, matched automatically to the figure's text: Cdk5, Stat3, Ccnd1, Eme1, Myc

Caption: Cdk5 takes part in DDR through STAT3 pathway. In growing cancer cells, the constitutive activation of STAT3 via JAK-mediated phosphorylation on tyrosine 705 allows the nuclear translocation and DNA binding of STAT3 and up-regulation of cyclin D1 gene and myc gene, leading to cell cycle activation and proliferation. When cells are treated with topoisomerase I inhibitor (a DNA damaging agent), the activation of STAT3 by JAK is inhibited, while the expression and activity of Cdk5 are increased in response to DNA damaging agent. Up-regulated Cdk5 associates with STAT3 and phosphorylates it on serine 727, leading to activation of STAT3. The activated STAT3 then translocates to nucleus and interacts with the promoter of Eme1 gene, promoting the rescue of broken replication forks caused by DNA damage
Paper: Cdk5 links with DNA damage response and cancer. Wan Liu, et al. Mol Cancer. 2017;16:60. PMC5348798, F3
Pathway figure: Cdk5 takes part in DDR through STAT3 pathway
